Vash2 (MGI:MGI:2444826)
Organism: Mus musculus
Type: Gene Ontology causal activity model

Annotated activities:
- Vash2 acts causally upstream of or within labyrinthine layer development (occurs in labyrinthine zone) [PMID 25184477]
- Vash2 acts causally upstream of or within positive regulation of angiogenesis [PMID 19204325]
- Vash2 acts causally upstream of or within positive regulation of endothelial cell proliferation [PMID 19204325]
- Vash2 acts causally upstream of or within labyrinthine layer blood vessel development [PMID 25184477]
- Vash2 acts causally upstream of or within syncytium formation by cell-cell fusion (occurs in syncytiotrophoblast cell) [PMID 25184477]
- Vash2 acts causally upstream of or within cell-cell fusion [PMID 25184477]
- Vash2 acts causally upstream of or within placenta blood vessel development [PMID 25184477]
Other statements:
- Vash2 (located in cytoplasm) [PMID 19204325]